Ortholog: heme transport system substrate-binding protein
KEGG ortholog K25132
Symbol: hmuT, phuT, bhuT, hemT

[Functional classification]
* KEGG Orthology (KO) > Brite Hierarchies > Protein families: signaling and cellular processes > Transporters
* Transporters > ABC transporters, prokaryotic type > Metallic cation, iron-siderophore and vitamin B12 transporters > Heme transporter

[Genes in model organisms]
* Pseudomonas aeruginosa PAO1: phuT

[Cross-references]
* COG: COG4558
* TC: 3.A.1.14

[References]
* Mattle D et al. Two stacked heme molecules in the binding pocket of the periplasmic heme-binding protein HmuT from Yersinia pestis. J Mol Biol 404:220-31 (2010) doi:10.1016/j.jmb.2010.09.005
* Naoe Y et al. Crystal structure of bacterial haem importer complex in the inward-facing conformation. Nat Commun 7:13411 (2016) doi:10.1038/ncomms13411
* Vanderpool CK and Armstrong SK. The Bordetella bhu locus is required for heme iron utilization. J Bacteriol 183:4278-87 (2001) doi:10.1128/JB.183.14.4278-4287.2001
* Letoffe S et al. Functional differences between heme permeases: Serratia marcescens HemTUV permease exhibits a narrower substrate specificity (restricted to heme) than the  Escherichia coli DppABCDF peptide-heme permease. J Bacteriol 190:1866-70 (2008) doi:10.1128/JB.01636-07
